ITGB7 (integrin, beta 7)
Signalling relations curated in SPIKE. Organism: Homo sapiens.

Member of: Integrins, beta (family)
Interacts with: TNS2 [PMID 12606711]; MAPK8IP1 [PMID 12606711]; RABGAP1 [PMID 12606711]; ITGA4 (Y2H) [PMID 17145710]; GULP1 [PMID 12606711]; EPS8 [PMID 12606711]; FLNA [PMID 15225631]; ANKS1B [PMID 12606711]; RGS12 [PMID 12606711]